Glycolysis in Chlamydia abortus (strain DSM 27085 / S26/3) (Chlamydophila abortus)

Class: Carbohydrate degradation

Sub-pathway: D-glyceraldehyde 3-phosphate and glycerone phosphate from D-glucose
Step 2 of 4: Glucose-6-phosphate isomerase, gene pgi (CAB703), UniProt Q5L5E1, EC 5.3.1.9
  alpha-D-glucose 6-phosphate = beta-D-fructose 6-phosphate [RHEA:11816]
  Location: Cytoplasm
  Evidence for the pathway: by sequence model

Sub-pathway: D-glyceraldehyde 3-phosphate from glycerone phosphate
Step 1 of 1: Triosephosphate isomerase, gene tpiA (CAB305), UniProt Q5L6H0, EC 5.3.1.1
  D-glyceraldehyde 3-phosphate = dihydroxyacetone phosphate [RHEA:18585]
  Location: Cytoplasm
  Function: Involved in the gluconeogenesis. Catalyzes stereospecifically the conversion of dihydroxyacetone phosphate (DHAP) to D-glyceraldehyde-3-phosphate (G3P).
  Evidence for the pathway: by sequence model

Sub-pathway: pyruvate from D-glyceraldehyde 3-phosphate
Step 2 of 5: Phosphoglycerate kinase, gene pgk (CAB062), UniProt Q5L748, EC 2.7.2.3
  (2R)-3-phosphoglycerate + ATP = (2R)-3-phospho-glyceroyl phosphate + ADP [RHEA:14801]
  Location: Cytoplasm
  Evidence for the pathway: by sequence model
Step 3 of 5: 2,3-bisphosphoglycerate-dependent phosphoglycerate mutase, gene gpmA (CAB872), UniProt Q5L4Y3, EC 5.4.2.11
  (2R)-2-phosphoglycerate = (2R)-3-phosphoglycerate [RHEA:15901]
  Function: Catalyzes the interconversion of 2-phosphoglycerate and 3-phosphoglycerate.
  Evidence for the pathway: by sequence model
Step 4 of 5: Enolase, gene eno (CAB932), UniProt Q5L4S5, EC 4.2.1.11
  (2R)-2-phosphoglycerate = phosphoenolpyruvate + H2O [RHEA:10164]
  Cofactors: Mg(2+)
  Location: Cytoplasm. Secreted. Cell surface
  Function: Catalyzes the reversible conversion of 2-phosphoglycerate (2-PG) into phosphoenolpyruvate (PEP). It is essential for the degradation of carbohydrates via glycolysis.
  Evidence for the pathway: by sequence model
